# Uimc1, ubiquitin interaction motif containing 1 (Rattus norvegicus)

Lipid-related gene in the LIPID MAPS Proteome Database (LMP013063). Gene ID 290997. UniProt Q5PQK4.

Synonyms: RGD1307009;
Alternate names: BRCA1-A complex subunit RAP80; receptor-associated protein 80; ubiquitin interaction motif-containing protein 1;
Map Location: 17p14
Function: Ubiquitin-binding protein that specifically recognizes and binds 'Lys-63'-linked ubiquitin. Plays a central role in the BRCA1-A complex by specifically binding 'Lys-63'-linked ubiquitinated histones H2A and H2AX at DNA lesions sites, leading to target the BRCA1-BARD1 heterodimer to sites of DNA damage at double-strand breaks (DSBs). The BRCA1-A complex also possesses deubiquitinase activity that specifically removes 'Lys-63'-linked ubiquitin on histones H2A and H2AX. Also weakly binds monoubiquitin but with much less affinity than 'Lys-63'-linked ubiquitin. May interact with monoubiquitinated histones H2A and H2B; the relevance of such results is however unclear in vivo. Does not bind Lys-48'-linked ubiquitin. May indirectly act as a transcriptional repressor by inhibiting the interaction of NR6A1 with the corepressor NCOR1 (By similarity)
Ptm: Phosphorylated upon DNA damage by ATM or ATR
Ptm: Sumoylated
Similarity: Belongs to the RAP80 family
Similarity: Contains 2 UIM (ubiquitin-interacting motif) repeats
Subcellular Location: Nucleus . Note=Localizes at sites of DNA damage at double-strand breaks (DSBs)
Subunit: Component of the BRCA1-A complex, at least composed of the BRCA1, BARD1, UIMC1/RAP80, FAM175A/Abraxas, BRCC3/BRCC36, BRE/BRCC45 and BABAM1/NBA1. In the BRCA1-A complex, interacts directly with FAM175A/Abraxas. Interacts with ESR1, NR6A1, TSP57 and UBE2I (By similarity)
GO function: K63-linked polyubiquitin binding (ISS); histone binding (ISS)
GO process: G2 DNA damage checkpoint (ISS); double-strand break repair (ISS); histone H2A K63-linked deubiquitination (ISS); negative regulation of transcription, DNA-templated (IEA); positive regulation of DNA repair (ISS); response to ionizing radiation (ISS); transcription, DNA-templated (IEA)
GO component: BRCA1-A complex (ISS); nucleus (ISS)